MNXR167668: reaction in the MetaNetX namespace

Reaction: (3R)-hydroxy-(16Z,19Z,22Z,25Z,28Z,31Z)-tetratriacontahexaenoyl-CoA (MNXM146000) + NADP(+) (MNXM5) = 3-oxo-(16Z,19Z,22Z,25Z,28Z,31Z)-tetratriacontahexaenoyl-CoA (MNXM146093) + H(+) (MNXM1) + NADPH (MNXM738702)
Mass and charge balanced.
Compounds:
- (3R)-hydroxy-(16Z,19Z,22Z,25Z,28Z,31Z)-tetratriacontahexaenoyl-CoA (MNXM146000; chebi:76505), C55H86N7O18P3S, charge -4, SMILES CC/C=C\C/C=C\C/C=C\C/C=C\C/C=C\C/C=C\CCCCCCCCCCCC[C@@H](O)CC(=O)SCCNC(=O)CCNC(=O)[C@H](O)C(C)(C)COP(=O)([O-])OP(=O)([O-])OC[C@H]1O[C@@H](N2C=NC3=C2N=CN=C3N)[C@H](O)[C@@H]1OP(=O)([O-])[O-]
- NADP(+) (MNXM5; chebi:58349), C21H25N7O17P3, charge -3, SMILES NC(=O)C1=CC=C[N+]([C@@H]2O[C@H](COP(=O)([O-])OP(=O)([O-])OC[C@H]3O[C@@H](N4C=NC5=C4N=CN=C5N)[C@H](OP(=O)([O-])[O-])[C@@H]3O)[C@@H](O)[C@H]2O)=C1
- 3-oxo-(16Z,19Z,22Z,25Z,28Z,31Z)-tetratriacontahexaenoyl-CoA (MNXM146093; chebi:74318), C55H84N7O18P3S, charge -4, SMILES CC/C=C\C/C=C\C/C=C\C/C=C\C/C=C\C/C=C\CCCCCCCCCCCCC(=O)CC(=O)SCCNC(=O)CCNC(=O)[C@H](O)C(C)(C)COP(=O)([O-])OP(=O)([O-])OC[C@H]1O[C@@H](N2C=NC3=C2N=CN=C3N)[C@H](O)[C@@H]1OP(=O)([O-])[O-]
- H(+) (MNXM1; mnx:PROTON), H, charge 1, SMILES [H+]
- NADPH (MNXM738702; chebi:57783), C21H26N7O17P3, charge -4, SMILES NC(=O)C1=CN([C@@H]2O[C@H](COP(=O)([O-])OP(=O)([O-])OC[C@H]3O[C@@H](N4C=NC5=C4N=CN=C5N)[C@H](OP(=O)([O-])[O-])[C@@H]3O)[C@@H](O)[C@H]2O)C=CC1

The same reaction in each source database:
- Rhea 39623: 3-oxo-(16Z,19Z,22Z,25Z,28Z,31Z)-tetratriacontahexaenoyl-CoA + NADPH + H(+) = (3R)-hydroxy-(16Z,19Z,22Z,25Z,28Z,31Z)-tetratriacontahexaenoyl-CoA + NADP(+)
